EC 2.1.1.183: 18S rRNA (adenine(1779)-N(6)/adenine(1780)-N(6))-dimethyltransferase

Reaction catalysed:
- adenosine(1779)/adenosine(1780) in 18S rRNA + 4 S-adenosyl-L-methionine = N(6)-dimethyladenosine(1779)/N(6)-dimethyladenosine(1780) in 18S rRNA + 4 S-adenosyl-L-homocysteine + 4 H(+)
Comments:
- DIM1 is involved in pre-rRNA processing.
- Formerly EC 2.1.1.48.
Class: Transferases (EC 2.-.-.-) > Transferring one-carbon groups (EC 2.1.-.-) > Methyltransferases (EC 2.1.1.-)
Rhea reactions: adenosine(1779)/adenosine(1780) in 18S rRNA + 4 S-adenosyl-L-methionine = N(6)-dimethyladenosine(1779)/N(6)-dimethyladenosine(1780) in 18S rRNA + 4 S-adenosyl-L-homocysteine + 4 H(+) (RHEA:42780)

Swiss-Prot proteins (15 in 15 organisms):
- Bos taurus (Bovine): DIMT1 (Q2KHT8)
- Caenorhabditis elegans: E02H1.1 (Q09522)
- Candida glabrata (strain ATCC 2001 / BCRC 20586 / JCM 3761 / NBRC 0622 / NRRL Y-65 / CBS 138) (Yeast) (Nakaseomyces glabratus): DIM1 (Q6FKY3)
- Debaryomyces hansenii (strain ATCC 36239 / CBS 767 / BCRC 21394 / JCM 1990 / NBRC 0083 / IGC 2968) (Yeast) (Torulaspora hansenii): DIM1 (Q6BSY5)
- Dictyostelium discoideum (Social amoeba): dimt1 (Q54QK7)
- Drosophila melanogaster (Fruit fly): CG11837 (Q9VAQ5)
- Eremothecium gossypii (strain ATCC 10895 / CBS 109.51 / FGSC 9923 / NRRL Y-1056) (Yeast) (Ashbya gossypii): DIM1 (Q75C90)
- Homo sapiens (Human): DIMT1 (Q9UNQ2)
- Kluyveromyces lactis (strain ATCC 8585 / CBS 2359 / DSM 70799 / NBRC 1267 / NRRL Y-1140 / WM37) (Yeast) (Candida sphaerica): DIM1 (P78697)
- Macaca fascicularis (Crab-eating macaque) (Cynomolgus monkey): DIMT1 (Q95KJ0)
- Mus musculus (Mouse): Dimt1 (Q9D0D4)
- Saccharomyces cerevisiae (strain ATCC 204508 / S288c) (Baker's yeast): DIM1 (P41819)
- Schizosaccharomyces pombe (strain 972 / ATCC 24843) (Fission yeast): dim1 (Q9USU2)
- Thermochaetoides thermophila (strain DSM 1495 / CBS 144.50 / DAOM 24625 / IMI 039719) (Chaetomium thermophilum): DIM1 (G0SEH7)
- Yarrowia lipolytica (strain CLIB 122 / E 150) (Yeast) (Candida lipolytica): DIM1 (Q6C7H6)
